Caption: Schematic illustration of electrocatalytic glycerol-to-GLA conversion. (a) Traditional pathways and (b) electrochemical pathway for GLA synthesis from waste glycerol. (c) Challenges of GOR electrocatalysis with different products. (d) Commercial Pt electrocatalysts for various products of GOR electrocatalysis. (e) Designed REM-alloyed electrocatalysts for selective GLA electrosynthesis of GOR electrocatalysis
Paper: Efficient glyceric acid electrosynthesis from waste glycerol on rare-earth-metal-alloyed mesoporous PtPb nanosheets. Dongping Fan, et al. Natl Sci Rev. 2025 Oct;12(10). PMC12485611, F1
Pathway figure: Electrocatalytic glycerol-to-GLA conversion
